Curated chemical-gene interactions, Comparative Toxicogenomics Database
Organism: Homo sapiens

Interactions in context:
- the compound binds to and results in increased activity of P2RY1 protein (PMID 30102254)

Compound: methylthio-ADP (MeSH C002480)
